Lymphotoxin Signaling in Immune Homeostasis and the Control of Microorganisms
Lymphotoxin Signaling in Immune Homeostasis and the Control of Microorganisms. Vaibhav Upadhyay, et al. Nat Rev Immunol. ;13(4):270-279. PMC3900493, F1

Dendritic cells (DCs) require lymphotoxin-α1β2 (LTα1β2) that is provided by a currently undefined cell type. Endothelial cell selective adhesion molecule (ESAM)hi splenic DCs, which are essential for priming CD4+Tcells, require T signaling for their development,. In the gut, LTβR induces the maturation of inducible nitric oxide synthase (iNOS)+ DCs, which then induce the development of IgA producing plasmablasts. In both of these cases, further studies are required to define the cellular source of the LT. Additionally, in the lymph nodes, DCs have recently been shown to express LTα1β2 (REF. ), which is recognized by high endothelial venules (HEVs) and leads to their upregulation of adhesion molecules, such as glycosylation dependent cell adhesion molecule 1 (GLYCAM1), and is important for maintaining lymph node cellularity in the steady state. ILC, innate lymphoid cell.

Text mining of the figure suggests these Homo sapiens genes: ESAM, CD4, ELL, LTBR, GLYCAM1, LTA, LTB
